Collagen type XIV trimer
Organism: Gallus gallus
Complex Portal accession: CPX-3110
Also called: Type XIV collagen
Assembly: Homotrimer.

Fibril-associated collagen with interrupted triple helices (FACIT) which appear to play an adhesive role by integrating collagen bundles. It is probably associated with the surface of interstitial collagen fibrils via COL1. The COL2 domain may then serve as a rigid arm which sticks out from the fibril and protrudes the large N-terminal globular domain into the extracellular space, where it might interact with other matrix molecules or cell surface receptors

Properties: Triple-helices consisting of about 1000 amino acids per chain forming a coiled coil structure. Each polypeptide forms a left-handed helix in which every third residue, glycine, comes into the centre of the superhelix.

Gene Ontology: collagen binding (GO:0005518); collagen type XIV trimer (GO:0005596); extracellular matrix structural constituent (GO:0005201)

Components:
COL14A1 (Collagen alpha-1(XIV) chain, UniProt P32018), 3 copies

Evidence: biological system reconstruction evidence based on inference from background scientific knowledge used in manual assertion (ECO:0005547)
References: PMID 1916105, PMID 17876790